MNXR119038: reaction in the MetaNetX namespace

Reaction: Fe(2+) + a siderophore = a siderophore-bound Fe(II)
Not balanced or not checked.
Compounds:
- Fe(2+) (MNXM1370983; chebi:29033), Fe, charge 2, SMILES [Fe+2]
- a siderophore (MNXM165157; metacycM:Siderophore), H4*, charge 0, SMILES [H][*]([H])([H])[H]
- a siderophore-bound Fe(II) (MNXM147434; metacycM:Fe2-siderophores), H3Fe*, charge 1, SMILES [H][*]([H])([H])[Fe+]

The same reaction in each source database:
- MetaCyc RXN-14960: a siderophore-bound Fe(II) + H+ => a siderophore + Fe2+
- ModelSEED rxn46075: H+ + Fe2-siderophores = Fe+2 + Siderophore
